Sulfazecin
KEGG compound C20927
Also called: SQ 26445

Properties:
- Formula: C12H20N4O9S
- Exact mass: 396.0951
- Mol weight: 396.3736

Pathways:
- Monobactam biosynthesis (map00261)

Cross-references:
- CAS: 77912-79-9
- PubChem: 254741390
